Chlorpropamide Drug Metabolism Action Pathway (SMP0143116, PW144784)

Organism: Homo sapiens
Category: Metabolite Pathway / Drug Action

Compounds and other labels in the diagram:
Chlorpropamide